# LTV1
Organism: Homo sapiens
Identifier: Q96GA3
Protein name: Protein LTV1 homolog

Regulation collected from pathway and interaction resources:
1. Binding partners, no direction known: BYSL [HINT, HuRI, InnateDB, IntAct; PMID 29875412, 33961781, 35271311, 36321656, 25416956, 32296183]; RPS3 [HINT, HuRI, IntAct; PMID 33961781, 32296183]

Intercellular roles and location: intracellular